Data on one enzyme class from the literature (BRENDA) (part 4 of 9)
Variants in Homo sapiens: T31N (the guanine nucleotide-free Arl6 mutant protein is unstable and degraded in living cells) [Kobayashi 2009]; T31R (the mutation selectively abrogates the GTP-binding ability of Arl6 without affecting GDP-binding/dissociating properties) [Kobayashi 2009]; Q72L (the mutant decreases the GTP hydrolysis activity and stabilizes the active form of the protein) [Fenwick 2009]; overexpressing activated Rap 1a in dermal microvascular endothelial cells [Jeyaraj 2011]; H79G (a GTPase-defective Sar1 mutant. Overexpression of the GTPase-defective mutant Sar1 H79G, in its GTP-bound form, allows the development of ERES, but the transport to the Golgi apparatus is blocked because this mutant inhibits COPII coat dissociation, and its expression induces Golgi fragmentation as indicated by Rab6 dispersion and inhibits autophagosome formation) [Zoppino 2010]; N121I (a dominant-negative GFP-tagged Rab1b mutant, inhibits autophagosome formation) [Zoppino 2010]; Q67L (a GTPase-deficient Rab1b mutant, the distribution of Rab1b in the acidic compartments responds to inhibition of autophagy) [Zoppino 2010]; T39N (a dominant-negative Sar1 mutant, expression induces Golgi fragmentation as indicated by Rab6 dispersion and inhibits autophagosome formation) [Zoppino 2010]; D60I (site-directed mutagenesis) [Lee 2013]; D60K (site-directed mutagenesis) [Lee 2013]; knockdown of Rab isoform Rab1A induces fragmentation of the Golgi in HeLa-S3 cells, its phenotype is rescued by re-expression of its siRNA-resistant Rab construct alone, not by any of the other five Rab isozymes [Aizawa 2015]; knockdown of Rab isoform Rab1B induces fragmentation of the Golgi in HeLa-S3 cells, its phenotype is rescued by re-expression of its siRNA-resistant Rab construct alone, not by any of the other five Rab isozymes [Aizawa 2015]; knockdown of Rab isoform Rab2B induces fragmentation of the Golgi in HeLa-S3 cells, its phenotype is rescued by re-expression of its siRNA-resistant Rab construct alone, not by any of the other five Rab isozymes [Aizawa 2015]; knockdown of Rab isoform Rab6A induces fragmentation of the Golgi in HeLa-S3 cells, its phenotype is rescued by re-expression of its siRNA-resistant Rab construct alone, not by any of the other five Rab isozymes [Aizawa 2015]; knockdown of Rab isoform Rab8B induces fragmentation of the Golgi in HeLa-S3 cells, its phenotype is rescued by re-expression of siRNA-resistant Rab constructs [Aizawa 2015]; gene silencing by transfection of anti-RhoA siRNA [Shen 2012]
Variants in Homo sapiens: quantitative analyses of vesicular stomatitis virus ts045 G protein fused to green fluorescent protein exocytosis from endoplasmic reticulum through the Golgi to the PM22,23 in Rab37 knockdown (Rab37KD) or control COS1 cells [Tsai 2014]; Q89L (site-directed mutagenesis, a GTP-bound active mutant) [Tsai 2014]; T43N (site-directed mutagenesis, a GDP-bound inactive mutant) [Tsai 2014]; knockdown of Rab13, phenotype, overview [Zhang 2017]; F50A (site-directed mutagenesis, the mutation disrupts the interaction with TBCD, increased expression levels compared to wild-type) [Francis 2017]; F50A/Q70L (site-directed mutagenesis, cells expressing mutant L3A/F50A show a reversal of the microtubule loss phenotype, with about 20% of transfected cells showing only intermediate loss in microtubule densities) [Francis 2017]; I6R (site-directed mutagenesis, the mutation disrupts the interaction with TBCD) [Francis 2017]; I6R/Q70L (site-directed mutagenesis, the addition of the I6R mutation to Q70L does not reverse the effects of the dominant mutant on microtubule densities) [Francis 2017]; L3A (site-directed mutagenesis, the mutation disrupts the interaction with TBCD) [Francis 2017]; L3A/Q70L (site-directed mutagenesis, cells expressing mutant L3A/Q70L show a reversal of the microtubule loss phenotype, with about 10% of transfected cells showing only intermediate loss in microtubule densities) [Francis 2017]; construction of truncaction mutant DELTA1-9. All Arl2 mutants co-purify to similar levels as wild-type ARL2 with TBCD and tubulin in a complex, with no apparent differences in the composition of the trimer [Francis 2017]; Q70L (site-directed mutagenesis, ARL2 dominant activating mutation. Expression of ARL2 Q70L mutant causes the loss of polymerized microtubules in cultured cells) [Francis 2017]; T30N (site-directed mutagenesis, ARL2 dominant inactivating mutation, shows decreased expression levels compared to wild-type) [Francis 2017]
Subunits in Homo sapiens: monomer (1 * 22000, SDS-PAGE) [Sauvage 1991]; dimer (complex of 1 * 23000 for Cdc42Hs + 1 * 26000 for regulatory protein LyGDL, SDS-PAGE, immunostaining) [Illenberger 1998]; x * 51000, GFP-Rab21, SDS-PAGE [Simpson 2004]; structural core of RhoGTPases: the G domain, the Rho insert region, and the C-terminus of RhoGTPases, structure analysis, detailed overview. The hypervariable region also functions as protein binding site and determines, at least in part, specific binding to regulatory or effector proteins. In most RhoGTPases, including RhoA and RhoC, this region of around 10 residues harbors a polybasic stretch that binds the inner leaflet of the plasma membrane. RhoA, RhoB and RhoC have a very similar structure of the G domain and the insert region [Schaefer 2014]
Molecular weight in Homo sapiens: 22000 Da (SDS-PAGE) [Sauvage 1991]; 23000 Da (complex of 1 * 23000 for Cdc42Hs + 1 * 26000 for regulatory protein LyGDL, SDS-PAGE, immunostaining) [Illenberger 1998]; 26000 Da (complex of 1 * 23000 for Cdc42Hs + 1 * 26000 for regulatory protein LyGDL, SDS-PAGE, immunostaining) [Illenberger 1998]; 51000 Da (x * 51000, GFP-Rab21, SDS-PAGE) [Simpson 2004]; when human ARL2 is expressed in bacteria, it purifies as a soluble, stable monomer with no evidence of any species greater than 20 kDa [Francis 2017]; 20000 Da (recombinant Arl2, gel filtration) [Francis 2017]; 200000 Da (Arl2-TBCD-tubulin complex, gel filtration) [Francis 2017]
pH optimum in Homo sapiens: 7.6 (assay at) [Zhao 2002]; 7.5 (assay at) [Menasche 2003, Haeusler 2003]; 7.4 (assay at) [Lee 2013]
Temperature optimum in Homo sapiens: 30 °C (assay at) [Menasche 2003]; 25 °C (assay at) [Haeusler 2003]; 22 °C (assay at room temperature) [Kopra 2014]; 37 °C (assay at) [Lee 2013]
Storage in Homo sapiens: -80°C, little loss of activity, several weeks [Sauvage 1991]
Crystal structure in Homo sapiens: complex of Cdc42Hs-GMPP-NP-RhoGAP [Gamblin S.J.; Smerdon 1998]; 1.65 A resolution, complex of RhoA-rhoGAP with the transition-state analogue GDPAIF4-, hanging drop vapour diffusion technique [Rittinger 1997]; Arf1 complexed to GDP, common G domain topology [Geyer 1997]; Rac1, active conformation [Geyer 1997]; GTPase domain of human Rheb recombinantly expressed in Escherichia coli, purified and cocrystallized in complexes with GDP, GTP and GppNHp using the hanging-drop vapour-diffusion method. Crystals of the hRheb/GDP complex belong to space group P2(1)2(1)2(1), with unit-cell parameters a = 44.5, b = 52.3, c = 70.6 A. The hRheb/GppNHp complex crystallizes in two crystal forms: one has the same space group and unit-cell parameters as the hRheb/GDP complex and the other belongs to space group C222(1), with unit-cell parameters a = 102.9, b = 99.2, c = 48.0 A. The hRheb/GTP complex also crystallizes in two crystal forms: one belongs to space group C222(1), with unit-cell parameters a = 102.4, b = 98.3, c = 47.9 A, and the other belongs to space group P2(1), with unit-cell parameters a = 77.3, b = 47.9, c = 71.9 A, beta = 89°. All these crystals diffract X-rays to better than 2.8 A resolution [Yu 2004]; crystals are obtained at 20°C by vapour diffusion using a crystallization robot. The crystals are found to belong to space group P2(1), with unit-cell parameters a = 52.2, b = 58.6, c =53.4 A, beta= 97.9°, and contains two Rad molecules in the crystallographic asymmetric unit, 1.8 A resolution [Yanuar 2005]; vapor diffusion hanging-drop method, three-dimensional crystal structure of Rab4a in its GppNHp-bound state to 1.6 A resolution and in its GDP-bound state to 1.8 A resolution [Huber 2005]; hanging-drop method, Rad in the GDP-bound form at 1.8 A resolution [Yanuar 2006]; hanging-drop vapor-diffusion method, Rab11b-GDP and Rab11b-GppNHp crystal structures solved to 1.55 and 1.95 A resolution, respectively [Scapin 2006]; solution structure of free RalB bound to the GTP analogue GMPPNP, nuclear magnetic resonance spectroscopy [Fenwick 2009]; purified enzyme hydrogenated H-RAS, residues 1-166, Sitting drop vapour diffusion, 1:1 ratio of protein solution, containing 20 mM HEPES, pH 7.5, 50 mM NaCl, 5 mM MgCl2, 1 mM DTT, and reservoir solution containing 200 mM calcium acetate, 20% w/v PEG 3350, 0.1% w/v n-octyl-beta-D-glucoside. Once the crystals has stopped growing, the hydrogenated reservoir solution is replaced with an identical reservoir solution prepared with D2O. A single crystal of the small GTPase Ras is used to collect three neutron data sets at pD 8.4, 9.0 and 9.4, in crystallo titration study using neutron protein crystallography (NPC), a method that lacks radiation damage of the cyrstals. Structure analysis at resolution of 1.9-2.1 A [Knihtila 2019]
Cloning in Homo sapiens: expression in Escherichia coli [Haberland 1999, Gamblin S.J.; Smerdon 1998, Vitale 1998, Rittinger 1997, Janoueix-Lerosey 1992, Li 1997, Scapin 2006]; expression in Sf9 cells [Janoueix-Lerosey 1992, Quilliam 1990]; Cdc42, expression in Escherichia coli [Zhao 2002]; complete coding sequence of ARL9, from testis, maps to chromosome 4q12 [Louro 2004]; complete coding sequence of RASL11A, from prostate, maps to chromosome 13q12.2 [Louro 2004]; wild-type and mutant Rab27a cDNA, expression in Escherichia coli BL21 and in 293T cells, expression of mutant Rab27a in the mouse melanocyte cell line melan-a [Menasche 2003]; Rac1, expression in Escherichia coli as glutathione S-transferase fusion protein [Haeusler 2003]; Rac2, expression in Escherichia coli as glutathione S-transferase fusion protein [Haeusler 2003]; Rac3, expression in Escherichia coli as glutathione S-transferase fusion protein [Haeusler 2003]; Rab21 cDNA from K-562 cell, expression in HeLa cells CCL-2 and in hepatocellular carcinoma Hep3B cells [Simpson 2004]; GTPase domain of human Rheb recombinantly expressed in Escherichia coli [Yu 2004]; GTPase core domain is overexpressed in Escherichia coli [Yanuar 2005]; expression in COS-7 cells [Zou 2006]; expression in COS7 cells [Yuan 2005]; expressed in Escherichia coli BL21-Codon-Plus(DE3) cells, and in MDCKII and Flp-In-293 cells [Kobayashi 2009]; expressed in Escherichia coli strain BL21(DE3) [Fenwick 2009]; expressed in Escherichia coli BL21 cells [Yin 2008]; expressed in Escherichia coli BL21(DE3) cells [Hayes 2009]; expressed in Escherichia coli [Fueller 2008b]; coexpression of GFP-LC3 and either Sar1 wild-type or the mutants Sar1 H79G or Sar1 T39N in CHO cells, effect of overexpression of Sar1 and its mutants in the secretory pathway, overview. Overexpression of GFP-tagged Rab1b wild-type or mutant Rab1b in CHO cells. Overexpression of GFP-tagged Rab1b N121I mutant in Vero monkey cells and human HaCaT cells [Zoppino 2010]; recombinant expression of GST-tagged RhoA wild-type (amino acids 1-193) in Escherichia coli [Kopra 2014]; recombinant expression of H-Ras wild-type (amino acids 2-189) and H-Ras mutant Q61G (amino acids 2-189) in Escherichia coli [Kopra 2014]; recombinant expression of K-Ras wild-type (amino acids 2-189) in Escherichia coli [Kopra 2014]; recombinant expression of dual tagged Rheb in HEK-293 cells or of GST-tagged Rheb [Lee 2013]; gene rad, recombinant expression of GST-tagged Rad in Escherichia coli [Hsiao 2014]
Cloning in Homo sapiens: analysis of rhoB mRNA level by semi-quantitative real-time RT-PCR [Huelsenbeck 2013]; Rab1A, genome-wide screening for human Rabs that are involved in Golgi morphology in HeLa-S3 cells using specific siRNAs [Aizawa 2015]; Rab1B, genome-wide screening for human Rabs that are involved in Golgi morphology in HeLa-S3 cells using specific siRNAs [Aizawa 2015]; Rab2A, genome-wide screening for human Rabs that are involved in Golgi morphology in HeLa-S3 cells using specific siRNAs [Aizawa 2015]; Rab2B, genome-wide screening for human Rabs that are involved in Golgi morphology in HeLa-S3 cells using specific siRNAs [Aizawa 2015]; Rab6A, genome-wide screening for human Rabs that are involved in Golgi morphology in HeLa-S3 cells using specific siRNAs [Aizawa 2015]; Rab8B, genome-wide screening for human Rabs that are involved in Golgi morphology in HeLa-S3 cells using specific siRNAs [Aizawa 2015]; gene RAB13, semiquantitative RT-PCR and quantitative real-time PCR expression analysis [Zhang 2017]; recombinant expression of HA- and GST-tagged wild-type and mutant enzymes in HEK cells, recombinant optimized expression of Arl2 in HeLa cells [Francis 2017]
Purification in Homo sapiens: to homogeneity, chromatography techniques [Sauvage 1991, Polakis 1991]; recombinant enzymes, affinity chromatography [Haberland 1999, Illenberger 1998, Vitale 1998, Rittinger 1997, Janoueix-Lerosey 1992]; recombinant wild-type and mutant Rab27a [Menasche 2003]; recombinant Rac1 [Haeusler 2003]; recombinant Rac2 [Haeusler 2003]; recombinant Rac3 [Haeusler 2003]; GTPase domain of human Rheb recombinantly expressed in Escherichia coli [Yu 2004]; GTPase core domain overexpressed in Escherichia coli [Yanuar 2005]; recombinant [Zou 2006]; recombinant glutathione S-transferase (GST)-Wrch- and hexa-histidine (His6)-tagged Wrch-1 protein from Escherichia coli [Shutes 2006]; glutathione Sepharose 4B column chromatography [Kobayashi 2009]; glutathione-agarose bead chromatography and Superdex-75 gel filtration [Fenwick 2009]; Q Sepharose column chromatography, ammonium sulfate precipitation, glutathione 4B-Sepharose bead chromatography, and Superdex 200 gel filtration [Hayes 2009]; GST-tagged Rheb by glutathione affinity chromatography, recombinant enzyme from HEK-293 cells by tandem affinity purification through IgG-binding and anti-Flag affinity chromatography [Lee 2013]; recombinant GST-tagged wild-type and mutant enzymes from HEK cells by glutathione affinity chromatography. Purification GST-TBCD with or withoout ARL2 from HEK cells results in the co-purification of different combinations of tubulins in novel complexes [Francis 2017]
Application in Homo sapiens: medicine (potential target for cancer therapeutics) [Louro 2004]; medicine (Rab27a is associated with the Griscelli syndrome type 2, mutations in the Rab27a gene cause pigment as well as cytotoxic granule transport defects, accounting for the partial albinism and severe immune disorder characteristics of this syndrome) [Menasche 2003]; medicine (neither the overall survival nor the disease-free survival rate in diffuse large B-cell lymphoma can be linked to hypermutation of the RHOH gene) [Fueller 2008a]; analysis (nucleotide exchange kinetics with small GTPases can be used to obtain important information about the binding kinetics of GTP molecules under different activation states and with different activator molecules) [Kopra 2014]; pharmacology (the enzyme is a pharmacological target for the treatment of cardiovascular diseases) [Ferri 2013]

Enzyme: EC 3.6.5.2: small monomeric GTPase.
Names used in Homo sapiens: Ran (Ras-related, participating in nucleocytoplasmatic transport) [Haberland 1999, Geyer 1997]; Cdc42Hs (Rho subfamily) [Illenberger 1998, Gamblin S.J.; Smerdon 1998, Hall 1998]; Rac1 (Rho subfamily) [Illenberger 1998, Hall 1998, Geyer 1997]; RhoA (Rho subfamily) [Illenberger 1998, Hall 1998, Rittinger 1997, Li 1997]; Cdc42 (Rho subfamily) [Hall 1998, Li 1997]; Ran [Hall 1998]; ARD1 (ARF subfamily, stimulates cholera toxin ADP ribosyltransferase, involved in vesicular trafficking, key regulator for interaction of non-clathrin coat proteins with Golgi stacks and clathrin adaptor particles with the trans-Golgi network) [Vitale 1998]; Rap1 [Rittinger 1997, Burguete 2008, Carmona 2009]; Rap2 (Ras-related) [Janoueix-Lerosey 1992]; Arf 1 [Geyer 1997]; RAS [Geyer 1997, Knihtila 2019]; Gem (Ras-related, involved in receptor-mediated signal transduction at the plasma membrane) [Fischer 1996]; Kir (Ras-related, involved in processes of invasion or metastasis in mammalia cells) [Fischer 1996]; Rad (Ras-related, involved in skeletal muscle motor function) [Fischer 1996]; Krev-1 [Quilliam 1990]; Rap1A [Quilliam 1990]; p21 ras [Bourne 1991]; Cdc42 (Rho family small GTPase) [Zhao 2002]; Arl9 (ADP-ribosylation factor-like 9) [Louro 2004]; member of a novel small monomeric GTPase gene family [Louro 2004]; Rasl11a (RAS-like, family 11, member A) [Louro 2004]; Rab27a [Menasche 2003]; Rac1 [Haeusler 2003, Lu 2009, Higashi 2009, Ferri 2013, Spuul 2014]; Rac2 [Haeusler 2003, Spuul 2014]; Rac3 [Haeusler 2003, Ferri 2013]; Cdc42 (member of the Rho-family) [Wennerberg 2004]; Rac1 (member of the Rho-family) [Wennerberg 2004]; RhoA (member of the Rho-family) [Wennerberg 2004]; Rab21 [Simpson 2004]; Rheb [Yu 2004, Li 2004]; Rad [Yanuar 2005, Hsiao 2014]; Rap2C [Paganini 2006]; RasL10B [Zou 2006]; Rab4a [Huber 2005]; Rad GTPase [Yanuar 2006]; Wrch-1 [Shutes 2006]; Ras homolog enriched in brain-like protein 1 [Yuan 2005]; RHEBL1 [Yuan 2005]; small GTPase Rho [Hirai 2007]; small Rho GTPase Rac1 [Nikolova 2007]; small GTPases Rab5 [Fu 2007a]; small GTPases Ral5 [Fu 2007a]; small GTPase Ral [de Gorter 2008, Kawato 2008]; small Rho GTPase [Crema 2006]; Ras GTPase [Martinez-Salgado 2008]; small GTPase Rac [Selvakumar 2008, Miyano 2006]; small GTPase RhoA [Dada 2007]; small GTPase Rab11b [Scapin 2006]; Rho GTPase [Koziel 2008, Lu 2009]; small nuclear GTPase Ran [Clarke 2008]; Arl6 [Kobayashi 2009]; RalB [Fenwick 2009]; RhoA [Li 2009, Nie 2008, Lu 2009, Yin 2008, Fueller 2008b, Kopra 2014, Shen 2012, Schaefer 2014]
Names used in Homo sapiens: Ras-associated protein 1 [Carmona 2009]; RhoH (initially named translation three four, RhoH is a GTPase-deficient so-called atypical Rho GTPase, RhoH is only found in vertebrates) [Fueller 2008a]; Cdc42 [Lu 2009, He 2008, Birukov 2009, Fueller 2008b, Spuul 2014]; Rac [He 2008, Birukov 2009, Fueller 2008b]; Rho [He 2008, Yin 2008, Birukov 2009]; GCC185 [Hayes 2009]; Rab15 (isoform) [Hayes 2009]; Rab1a (isoform) [Hayes 2009]; Rab1B (isoform) [Hayes 2009]; Rab27B (isoform) [Hayes 2009]; Rab2A (isoform) [Hayes 2009]; Rab2B (isoform) [Hayes 2009]; Rab30 (isoform) [Hayes 2009]; Rab33A (isoform) [Hayes 2009]; Rab35 (isoform) [Hayes 2009]; Rab36 (isoform) [Hayes 2009]; Rab6A (isoform) [Hayes 2009]; Rab9A (isoform) [Hayes 2009]; Rab9B (isoform) [Hayes 2009]; monomeric G protein [Jeyaraj 2011]; RAP [Jeyaraj 2011]; Rap GTPase [Jeyaraj 2011]; Ras related GTPase Rap [Jeyaraj 2011]; monomeric GTPase [Zoppino 2010]; Rab1B [Zoppino 2010, Aizawa 2015]; Sar1 [Zoppino 2010]; small GTPase Rab1 [Zoppino 2010]; H-Ras [Kopra 2014]; K-Ras [Kopra 2014]; Rheb GTPase [Lee 2013]; small GTPase [Lee 2013, Huelsenbeck 2013, Aizawa 2015, Ferri 2013, Shen 2012, Tsai 2014, Knihtila 2019, Zhang 2017, Yoo 2019, Francis 2017]; Ras-related small GTPase [Hsiao 2014]; RhoB [Huelsenbeck 2013, Schaefer 2014]; Rab1a [Aizawa 2015]; Rab2A [Aizawa 2015]; Rab2B [Aizawa 2015]; Rab6A [Aizawa 2015]; Rab6B [Aizawa 2015]; Rab37 [Tsai 2014]; RhoGTPase [Schaefer 2014, Spuul 2014]; Rab13 [Zhang 2017]; small GTPase Ras-related protein in brain 13 [Zhang 2017]; ADP-ribosylation factor 6 (UniProt) [Yoo 2019]; Arf6 [Yoo 2019]; ADP-ribosylation factor-like protein 2 (UniProt) [Francis 2017]; ARL2 [Francis 2017]

References:
[Sauvage 1991] Sauvage, C.; Rumigny, J.F.; Maitre, M. Purification and characterization of G proteins from human brain: modification of GTPase activity upon phosphorylation (1991), Mol. Cell. Biochem., 107, 65-77.
[Haberland 1999] Haberland, J.; Gerke, V. Conserved charged residues in the leucin-rich repeat domain of the Ran GTPase activating protein are required for Ran binding and GTPase activation (1999), Biochem. J., 343, 653-662.
[Illenberger 1998] Illenberger, D.; Schwald, F.; Pimmer, D.; Binder, W.; Maier, G.; Dietrich, A.; Gierschik, P. Stimulation of phospholipase C-beta2 by the Rho GTPases Cdc42Hs and Rac1 (1998), EMBO J., 17, 6241-6249.
[Gamblin S.J.; Smerdon 1998] Gamblin S.J.; Smerdon, S.J. GTPase-activating proteins and their complexes (1998), Curr. Opin. Struct. Biol., 8, 195-201.
[Hall 1998] Hall, A. Rho GTPases and the actin cytoskeleton (1998), Science, 279, 509-514.
[Vitale 1998] Vitale, N.; Moss, J.; Vaughan, M. Molecular characterization of the GTPase-activating domain of ADP-ribosylation factor domain protein 1 (ARD1) (1998), J. Biol. Chem., 273, 2553-2560.
[Rittinger 1997] Rittinger, K.; Walker, P.A.; Eccleston, J.F.; Smerdon, S.J.; Gamblin, S.J. Structure at 1.65 A of RhoA and its GTPase-activating protein in complex with a transition-state analogue (1997), Nature, 389, 758-762.
[Polakis 1991] Polakis, P.G.; Rubinfeld, B.; Evans, T.; McCormick, F. Purification of a plasma membrane-associated GTPase-activating protein specific for rap1/Krec-1 from HL60 cells (1991), Proc. Natl. Acad. Sci. USA, 88, 239-243.
[Janoueix-Lerosey 1992] Janoueix-Lerosey, I.; Polakis, P.; Tavitian, A.; de Gunzburg, J. Regulation of the GTPase activity of the Ras-related Rap2 protein (1992), Biochem. Biophys. Res. Commun., 189, 455-464.
[Geyer 1997] Geyer, M.; Wittinghofer, A. GEFs, GAPs, GDIs and effectors: taking a closer (3D) look at the regulation of Ras-related GTP-binding protein (1997), Curr. Opin. Struct. Biol., 7, 786-792.
[Fischer 1996] Fischer, R.; Wei, Y.; Anagli, J.; Berchtold, M.W. Calmodulin binds to and inhibits GTP binding of the Ras-like GTPase Kir/Gem (1996), J. Biol. Chem., 271, 25067-25070.
[Li 1997] Li, R.; Zhang, B.; Zheng, Y. Structural determinants required for the interaction between Rho GTPase and the GTPase-activating domain p190 (1997), J. Biol. Chem., 272, 32830-32835.
[Quilliam 1990] Quilliam, L.A.; Der, C.J.; Clark, R.; O'Rourke, E.C.; Zhang, K.; McCormick, F.; Bokoch, G.M. Biochemical characterization of baculovirus-expressed rap1A/Krev-1 and its regulation by GTPase-activating proteins (1990), Mol. Cell. Biol., 10, 2901-2908.
[Bourne 1991] Bourne, H.R.; Sanders, D.A.; McCormick, F. The GTPase superfamily: conserved structure and molecular mechanism (1991), Nature, 349, 117-127.
[Zhao 2002] Zhao, J.; Wang, W.N.; Tan, Y.C.; Zheng, Y.; Wang, Z.X. Effect of Mg2+ on the kinetics of guanine nucleotide binding and hydrolysis by Cdc42 (2002), Biochem. Biophys. Res. Commun., 297, 653-658.
[Louro 2004] Louro, R.; Nakaya, H.I.; Paquola, A.C.; Martins, E.A.; da Silva, A.M.; Verjovski-Almeida, S.; Reis, E.M. RASL11A, member of a novel small monomeric GTPase gene family, is down-regulated in prostate tumors (2004), Biochem. Biophys. Res. Commun., 316, 618-627.
[Menasche 2003] Menasche, G.; Feldmann, J.; Houdusse, A.; Desaymard, C.; Fischer, A.; Goud, B.; de Saint Basile, G. Biochemical and functional characterization of Rab27a mutations occurring in Griscelli syndrome patients (2003), Blood, 101, 2736-2742.
[Haeusler 2003] Haeusler, L.C.; Blumenstein, L.; Stege, P.; Dvorsky, R.; Ahmadian, M.R. Comparative functional analysis of the Rac GTPases (2003), FEBS Lett., 555, 556-560.
[Wennerberg 2004] Wennerberg, K.; Der, C.J. Rho-family GTPases: It's not only Rac and Rho (and I like it) (2004), J. Cell Sci., 117, 1301-1312.
[Simpson 2004] Simpson, J.C.; Griffiths, G.; Wessling-Resnick, M.; Fransen, J.A.; Bennett, H.; Jones, A.T. A role for the small GTPase Rab21 in the early endocytic pathway (2004), J. Cell Sci., 117, 6297-6311.
[Yu 2004] Yu, Y.; Chang, Y.; Li, S.; Hu, H.; Huang, Q.; Ding, J. Expression, purification, crystallization and preliminary structural characterization of the GTPase domain of human Rheb (2004), Acta Crystallogr. Sect. D, D60, 1883-1887.
[Yanuar 2005] Yanuar, A.; Sakurai, S.; Kitano, K.; Hakoshima, T. Expression, purification, crystallization and preliminary crystallographic analysis of human Rad GTPase (2005), Acta Crystallogr. Sect. F, F61, 978-980.
[Paganini 2006] Paganini, S.; Guidetti, G.F.; Catricala, S.; Trionfini, P.; Panelli, S.; Balduini, C.; Torti, M. Identification and biochemical characterization of Rap2C, a new member of the Rap family of small GTP-binding proteins (2006), Biochimie, 88, 285-295.
[Zou 2006] Zou, H.; Hu, L.; Li, J.; Zhan, S.; Cao, K. Cloning and characterization of a novel small monomeric GTPase, RasL10B, with tumor suppressor potential (2006), Biotechnol. Lett., 28, 1901-1908.
[Huber 2005] Huber, S.K.; Scheidig, A.J. High resolution crystal structures of human Rab4a in its active and inactive conformations (2005), FEBS Lett., 579, 2821-2829.
[Yanuar 2006] Yanuar, A.; Sakurai, S.; Kitano, K.; Hakoshima, T. Crystal structure of human Rad GTPase of the RGK-family (2006), Genes Cells, 11, 961-968.
[Shutes 2006] Shutes, A.; Berzat, A.C.; Chenette, E.J.; Cox, A.D.; Der, C.J. Biochemical analyses of the Wrch atypical Rho family GTPases (2006), Methods Enzymol., 406, 11-26.
[Yuan 2005] Yuan, J.; Shan, Y.; Chen, X.; Tang, W.; Luo, K.; Ni, J.; Wan, B.; Yu, L. Identification and characterization of RHEBL1, a novel member of Ras family, which activates transcriptional activities of NF-kappa B (2005), Mol. Biol. Rep., 32, 205-214.
[Li 2004] Li, Y.; Inoki, K.; Guan, K.L. Biochemical and functional characterizations of small GTPase Rheb and TSC2 GAP activity (2004), Mol. Cell. Biol., 24, 7965-7975.
[Hirai 2007] Hirai, F.; Nakayamada, S.; Okada, Y.; Saito, K.; Kurose, H.; Mogami, A.; Tanaka, Y. Small GTPase Rho signaling is involved in beta1 integrin-mediated up-regulation of intercellular adhesion molecule 1 and receptor activator of nuclear factor kappaB ligand on osteoblasts and osteoclast maturation (2007), Biochem. Biophys. Res. Commun., 356, 279-285.
[Nikolova 2007] Nikolova, E.; Mitev, V.; Zhelev, N.; Deroanne, C.F.; Poumay, Y. The small Rho GTPase Rac1 controls normal human dermal fibroblasts proliferation with phosphorylation of the oncoprotein c-myc (2007), Biochem. Biophys. Res. Commun., 359, 834-839.
[Fu 2007a] Fu, D.; van Dam, E.M.; Brymora, A.; Duggin, I.G.; Robinson, P.J.; Roufogalis, B.D. The small GTPases Rab5 and RalA regulate intracellular traffic of P-glycoprotein (2007), Biochim. Biophys. Acta, 1773, 1062-1072.
[de Gorter 2008] de Gorter, D.J.; Reijmers, R.M.; Beuling, E.A.; Naber, H.P.; Kuil, A.; Kersten, M.J.; Pals, S.T.; Spaargaren, M. The de Gorter, D.J.; Reijmers, R.M.; Beuling, E.A.; Naber, H.P.; Kuil, A.; Kersten, M.J.; Pals, S.T.; Spaargaren, M.: The small GTPase Ral mediates SDF-1-induced migration of B cells and multiple myeloma cells (2008), Blood, 111, 3364-3372.
[Burguete 2008] Burguete, A.S.; Fenn, T.D.; Brunger, A.T.; Pfeffer, S.R. Rab and Arl GTPase family members cooperate in the localization of the golgin GCC185 (2008), Cell, 132, 286-298.
[Crema 2006] Crema, V.O.; Hamassaki, D.E.; Santos, M.F. Small Rho GTPases are important for acinus formation in a human salivary gland cell line (2006), Cell Tissue Res., 325, 493-500.
[Martinez-Salgado 2008] Martinez-Salgado, C.; Rodriguez-Pena, A.B.; Lopez-Novoa, J.M. Involvement of small Ras GTPases and their effectors in chronic renal disease (2008), Cell. Mol. Life Sci., 65, 477-492.
[Selvakumar 2008] Selvakumar, B.; Hess, D.T.; Goldschmidt-Clermont, P.J.; Stamler, J.S. Co-regulation of constitutive nitric oxide synthases and NADPH oxidase by the small GTPase Rac (2008), FEBS Lett., 582, 2195-2202.
[Miyano 2006] Miyano, K.; Ueno, N.; Takeya, R.; Sumimoto, H. Direct involvement of the small GTPase Rac in activation of the superoxide-producing NADPH oxidase Nox1 (2006), J. Biol. Chem., 281, 21857-21868.
[Kawato 2008] Kawato, M.; Shirakawa, R.; Kondo, H.; Higashi, T.; Ikeda, T.; Okawa, K.; Fukai, S.; Nureki, O.; Kita, T.; Horiuchi, H. Regulation of platelet dense granule secretion by the Ral GTPase-exocyst pathway (2008), J. Biol. Chem., 283, 166-174.
[Dada 2007] Dada, L.A.; Novoa, E.; Lecuona, E.; Sun, H.; Sznajder, J.I. Role of the small GTPase RhoA in the hypoxia-induced decrease of plasma membrane Na,K-ATPase in A549 cells (2007), J. Cell Sci., 120, 2214-2222.
[Scapin 2006] Scapin, S.M.; Carneiro, F.R.; Alves, A.C.; Medrano, F.J.; Guimaraes, B.G.; Zanchin, N.I. The crystal structure of the small GTPase Rab11b reveals critical differences relative to the Rab11a isoform (2006), J. Struct. Biol., 154, 260-268.
[Koziel 2008] Koziel, H. Rho GTPases in alveolar macrophage phagocytosis (2008), Methods Enzymol., 439, 303-313.
[Clarke 2008] Clarke, P.R.; Zhang, C. Spatial and temporal coordination of mitosis by Ran GTPase (2008), Nat. Rev. Mol. Cell Biol., 9, 464-477.
[Kobayashi 2009] Kobayashi, T.; Hori, Y.; Ueda, N.; Kajiho, H.; Muraoka, S.; Shima, F.; Kataoka, T.; Kontani, K.; Katada, T. Biochemical characterization of missense mutations in the Arf/Arl-family small GTPase Arl6 causing Bardet-Biedl syndrome (2009), Biochem. Biophys. Res. Commun., 381, 439-442.
[Fenwick 2009] Fenwick, R.; Prasannan, S.; Campbell, L.; Nietlispach, D.; Evetts, K.; Camonis, J.; Mott, H.; Owen, D. Solution structure and dynamics of the small GTPase RalB in its active conformation: significance for effector protein binding (2009), Biochemistry, 48, 2192-2206.
[Li 2009] Li, H.; Ung, C.Y.; Ma, X.H.; Li, B.W.; Low, B.C.; Cao, Z.W.; Chen, Y.Z. Simulation of crosstalk between small GTPase RhoA and EGFR-ERK signaling pathway via MEKK1 (2009), Bioinformatics, 25, 358-364.
[Carmona 2009] Carmona, G.; Goettig, S.; Orlandi, A.; Scheele, J.; Baeuerle, T.; Jugold, M.; Kiessling, F.; Henschler, R.; Zeiher, A.M.; Dimmeler, S.; Chavakis, E. Role of the small GTPase Rap1 for integrin activity regulation in endothelial cells and angiogenesis (2009), Blood, 113, 488-497.
[Nie 2008] Nie, D.; Guo, Y.; Yang, D.; Tang, Y.; Chen, Y.; Wang, M.T.; Zacharek, A.; Qiao, Y.; Che, M.; Honn, K.V. Thromboxane A2 receptors in prostate carcinoma: expression and its role in regulating cell motility via small GTPase Rho (2008), Cancer Res., 68, 115-121.
[Fueller 2008a] Fueller, F.; Kubatzky, K.F. The small GTPase RhoH is an atypical regulator of haematopoietic cells (2008), Cell Commun. Signal., 6, 6-6.
[Lu 2009] Lu, Q.; Longo, F.M.; Zhou, H.; Massa, S.M.; Chen, Y.H. Signaling through Rho GTPase pathway as viable drug target (2009), Curr. Med. Chem., 16, 1355-1365.
[He 2008] He, H.; Baldwin, G.S. Rho GTPases and p21-activated kinase in the regulation of proliferation and apoptosis by gastrins (2008), Int. J. Biochem. Cell Biol., 40, 2018-2022.
[Yin 2008] Yin, J.; Lu, J.; Yu, F.S. Role of small GTPase Rho in regulating corneal epithelial wound healing (2008), Invest. Ophthalmol. Vis. Sci., 49, 900-909.
[Birukov 2009] Birukov, K.G. Small GTPases in mechanosensitive regulation of endothelial barrier (2009), Microvasc. Res., 77, 46-52.
[Hayes 2009] Hayes, G.L.; Brown, F.C.; Haas, A.K.; Nottingham, R.M.; Barr, F.A.; Pfeffer, S.R. Multiple Rab GTPase binding sites in GCC185 suggest a model for vesicle tethering at the trans-Golgi (2009), Mol. Biol. Cell, 20, 209-217.
[Higashi 2009] Higashi, M.; Ishikawa, C.; Yu, J.; Toyoda, A.; Kawana, H.; Kurokawa, K.; Matsuda, M.; Kitagawa, M.; Harigaya, K. Human Mena associates with Rac1 small GTPase in glioblastoma cell lines (2009), PLoS ONE, 4, e4765.
[Fueller 2008b] Fueller, F.; Schmidt, G. The polybasic region of Rho GTPases defines the cleavage by Yersinia enterocolitica outer protein T (YopT) (2008), Protein Sci., 17, 1456-1462.
[Jeyaraj 2011] Jeyaraj, S.C.; Unger, N.T.; Chotani, M.A. Rap1 GTPases: an emerging role in the cardiovasculature (2011), Life Sci., 88, 645-652.
[Zoppino 2010] Zoppino, F.C.; Militello, R.D.; Slavin, I.; Alvarez, C.; Colombo, M.I. Autophagosome formation depends on the small GTPase Rab1 and functional ER exit sites (2010), Traffic, 11, 1246-1261.
[Kopra 2014] Kopra, K.; Ligabue, A.; Wang, Q.; Syrjaenpaeae, M.; Blazevits, O.; Veltel, S.; van Adrichem, A.J.; Haenninen, P.; Abankwa, D.; Haermae, H. A homogeneous quenching resonance energy transfer assay for the kinetic analysis of the GTPase nucleotide exchange reaction (2014), Anal. Bioanal. Chem., 406, 4147-4156.
[Lee 2013] Lee, M.N.; Koh, A.; Park, D.; Jang, J.H.; Kwak, D.; Jeon, H.; Kim, J.; Choi, E.J.; Jeong, H.; Suh, P.G.; Ryu, S.H. Deacetylated alphabeta-tubulin acts as a positive regulator of Rheb GTPase through increasing its GTP-loading (2013), Cell. Signal., 25, 539-551.
[Hsiao 2014] Hsiao, B.Y.; Chang, T.K.; Wu, I.T.; Chen, M.Y. Rad GTPase inhibits the NFkappaB pathway through interacting with RelA/p65 to impede its DNA binding and target gene transactivation (2014), Cell. Signal., 26, 1437-1444.
[Huelsenbeck 2013] Huelsenbeck, S.C.; Roggenkamp, D.; May, M.; Huelsenbeck, J.; Brakebusch, C.; Rottner, K.; Ladwein, M.; Just, I.; Fritz, G.; Schmidt, G.; Genth, H. Expression and cytoprotective activity of the small GTPase RhoB induced by the Escherichia coli cytotoxic necrotizing factor 1 (2013), Int. J. Biochem. Cell Biol., 45, 1767-1775.
[Aizawa 2015] Aizawa, M.; Fukuda, M. Small GTPase Rab2B and its specific binding protein Golgi-associated Rab2B interactor-like 4 (GARI-L4) regulate Golgi morphology (2015), J. Biol. Chem., 290, 22250-22261.
[Ferri 2013] Ferri, N.; Contini, A.; Bernini, S.K.; Corsini, A. Role of small GTPase protein Rac1 in cardiovascular diseases: development of new selective pharmacological inhibitors (2013), J. Cardiovasc. Pharmacol., 62, 425-435.
[Shen 2012] Shen, D.W.; Pouliot, L.M.; Gillet, J.P.; Ma, W.; Johnson, A.C.; Hall, M.D.; Gottesman, M.M. The transcription factor GCF2 is an upstream repressor of the small GTPAse RhoA, regulating membrane protein trafficking, sensitivity to doxorubicin, and resistance to cisplatin (2012), Mol. Pharm., 9, 1822-1833.
[Tsai 2014] Tsai, C.H.; Cheng, H.C.; Wang, Y.S.; Lin, P.; Jen, J.; Kuo, I.Y.; Chang, Y.H.; Liao, P.C.; Chen, R.H.; Yuan, W.C.; Hsu, H.S.; Yang, M.H.; Hsu, M.T.; Wu, C.Y.; Wang, Y.C. Small GTPase Rab37 targets tissue inhibitor of metalloproteinase 1 for exocytosis and thus suppresses tumour metastasis (2014), Nat. Commun., 5, 4804.
[Schaefer 2014] Schaefer, A.; Reinhard, N.R.; Hordijk, P.L. Toward understanding RhoGTPase specificity: structure, function and local activation (2014), Small GTPases, 5, 6.
[Spuul 2014] Spuul, P.; Ciufici, P.; Veillat, V.; Leclercq, A.; Daubon, T.; Kramer, I.; Genot, E. Importance of RhoGTPases in formation, characteristics, and functions of invadosomes (2014), Small GTPases, 5, e28195.
[Knihtila 2019] Knihtila, R.; Volmar, A.Y.; Meilleur, F.; Mattos, C. Titration of ionizable groups in proteins using multiple neutron data sets from a single crystal application to the small GTPase Ras (2019), Acta Crystallogr. Sect. F, 75, 111-115 .
[Zhang 2017] Zhang, L.; Dai, F.; Cui, L.; Zhou, B.; Guo, Y. Up-regulation of the active form of small GTPase Rab13 promotes macroautophagy in vascular endothelial cells (2017), Biochim. Biophys. Acta, 1864, 613-624 .
[Yoo 2019] Yoo, J.; Brady, S.; Acosta-Alvarez, L.; Rogers, A.; Peng, J.; Sorensen, L.; Wolff, R.; Mleynek, T.; Shin, D.; Rich, C.; Kircher, D.; Bild, A.; Odelberg, S.; Li, D.; Holmen, S.; Grossmann, A. The small GTPase ARf6 activates PI3K in melanoma to induce a prometastatic state (2019), Cancer Res., 79, 2892-2908 .
[Francis 2017] Francis, J.W.; Newman, L.E.; Cunningham, L.A.; Kahn, R.A. A trimer consisting of the tubulin-specific chaperone D (TBCD), regulatory GTPase ARL2, and beta-tubulin is required for maintaining the microtubule network (2017), J. Biol. Chem., 292, 4336-4349 .